Organism: Shigella flexneri serotype 5b (strain 8401)

Sub-pathway: NH(3) and pyruvate from D-alanine
Step 1 of 1: D-amino acid dehydrogenase, gene dadA (SFV_1196), UniProt Q0T5L2, EC 1.4.99.-
  a D-alpha-amino acid + A + H2O = a 2-oxocarboxylate + AH2 + NH4(+) [RHEA:18125]
  Cofactors: FAD
  Function: Oxidative deamination of D-amino acids.

Pathway: D-alanine degradation (amino-acid degradation) in Shigella flexneri serotype 5b (strain 8401).
